MNXR179879: R_R08122_c

Reaction: 6 2-Fluorocyclohexadiene-cis,cis-1,2-diol-1-carboxylate = 7 catechol
Not balanced or not checked.
Compounds:
- 2-Fluorocyclohexadiene-cis,cis-1,2-diol-1-carboxylate (MNXM6704; chebi:80524), C7H7FO4, charge 0, SMILES O=C(O)[C@@]1(O)C=CC=C[C@@]1(O)F
- catechol (MNXM731896; chebi:18135), C6H6O2, charge 0, SMILES OC1=CC=CC=C1O

The same reaction in each source database:
- ModelSEED rxn31543 (R_R08122_c): 6 H+ + 6 2-Fluorocyclohexadiene-cis,cis-1,2-diol-1-carboxylate = 7 Catechol
